Transport systems of one family in the Transporter Classification Database (Ribosomally synthesized protein/peptide toxins/agonists that target channels and carriers).

Conotoxin im23.3 of 70 aas and 1 TMS. It is a neurotoxin that induces excitatory symptoms in mice following intracranial administration (Ye et al. 2012). The 3-d structure of a 42 aa seqence from a similar conotoxin, conotoxin im17.a from the same organism, has been solved (PDB acc# 2LMZ).
  Example: CoTx im23.3 of Conus imperialis
  Protein: D0PX86 - Conotoxin Im23.3 - Conus imperialis (Imperial cone) - 1 TMS - Secreted

Uncharacterized protein of 100 aas and 1 N-terminal TMS.
  Example: UP of Bathymodiolus septemdierum thioautotrophic gill symbiont
  Protein: WP_066043202.1 - hypothetical protein - Bathymodiolus septemdierum thioautotrophic gill symbiont - 1 TMS

Together, these records describe The Conotoxin K (CoTxJ) Family (TC 8.B.39).